MNXR173009: non-specific serine/threonine protein kinase

Reaction: H(+) + ATP + Kemptide = ADP + Phosphokemptide
Mass and charge balanced.
Compounds:
- H(+) (MNXM1; mnx:PROTON), H, charge 1, SMILES [H+]
- ATP (MNXM3; chebi:30616), C10H12N5O13P3, charge -4, SMILES NC1=NC=NC2=C1N=CN2[C@@H]1O[C@H](COP(=O)([O-])OP(=O)([O-])OP(=O)([O-])[O-])[C@@H](O)[C@H]1O
- Kemptide (MNXM819709; sabiorkM:30290), C32H61N13O9, charge 0, SMILES CC(C)C[C@H](N=C(O)[C@H](CO)N=C(O)[C@H](C)N=C(O)[C@H](CCCNC(=N)N)N=C(O)[C@H](CCCNC(=N)N)N=C(O)[C@@H](N)CC(C)C)C(O)=NCC(=O)O
- ADP (MNXM40333; chebi:456216), C10H12N5O10P2, charge -3, SMILES NC1=NC=NC2=C1N=CN2[C@@H]1O[C@H](COP(=O)([O-])OP(=O)([O-])[O-])[C@@H](O)[C@H]1O
- Phosphokemptide (MNXM819807; sabiorkM:31345), C32H62N13O12P, charge 0, SMILES CC(C)C[C@H](N=C(O)[C@H](COP(=O)(O)O)N=C(O)[C@H](C)N=C(O)[C@H](CCCNC(=N)N)N=C(O)[C@H](CCCNC(=N)N)N=C(O)[C@@H](N)CC(C)C)C(O)=NCC(=O)O
EC numbers: 2.7.11.1 (non-specific serine/threonine protein kinase); 2.7.11.11 (cAMP-dependent protein kinase)

The same reaction in each source database:
- SABIO-RK 15238: ATP + Kemptide = ADP + Phosphokemptide
